# 3,5,6-trichloropyridin-2-ol monooxygenase
EC 1.14.14.172
Class: Oxidoreductases > Acting on paired donors, with incorporation or reduction of molecular oxygen > With reduced flavin or flavoprotein as one donor, and incorporation of one atom of oxygen into the other donor
Systematic name: 3,5,6-trichloropyridin-2-ol,FADH2:oxygen oxidoreductase (dechlorinating)
Also called: tcpA (gene name)

Reaction
* (1) 3,5,6-trichloropyridin-2-ol + FADH2 + O2 = 3,6-dichloropyridine-2,5-dione + Cl- + FAD + H2O
* (2) 3,6-dichloropyridine-2,5-diol + FADH2 + O2 = 6-chloro-3-hydroxypyridine-2,5-dione + Cl- + FAD + H2O
* (3) 6-chloropyridine-2,3,5-triol + FADH2 + O2 = 3,6-dihydroxypyridine-2,5-dione + Cl- + FAD + H2O

Reactions in KEGG
* 3,5,6-Trichloropyridin-2-ol + FADH2 + Oxygen <=> 3,6-Dichloropyridine-2,5-dione + Cl- + FAD + H2O (R12617)
* 3,6-Dichloropyridine-2,5-diol + FADH2 + Oxygen <=> 6-Chloro-3-hydroxypyridine-2,5-dione + Cl- + FAD + H2O (R12618)
* 6-Chloropyridine-2,3,5-triol + FADH2 + Oxygen <=> 3,6-Dihydroxypyridine-2,5-dione + Cl- + FAD + H2O (R12619)

Substrates
* 3,5,6-trichloropyridin-2-ol; FADH2; O2; 3,6-dichloropyridine-2,5-diol; 6-chloropyridine-2,3,5-triol

Products
* 3,6-dichloropyridine-2,5-dione; Cl-; FAD; H2O; 6-chloro-3-hydroxypyridine-2,5-dione; 3,6-dihydroxypyridine-2,5-dione

Comment
* The enzyme, characterized from a number of bacterial species, participates in the degradation of 3,5,6-trichloropyridin-2-ol (TCP), a metabolite of the common organophosphorus insecticide chlorpyrifos. The enzyme is a multifunctional flavin-dependent monooxygenase that displaces three chlorine atoms by attacking three different positions in the substrate. Each reaction catalysed by the enzyme displaces a single chlorine and results in formation of a dione, which must be reduced by FADH2 before the monooxygenase could catalyse the next step. The large amount of FADH2 that is required is generated by a dedicated flavin reductase (TcpX). cf. EC 1.14.14.173, 2,4,6-trichlorophenol monooxygenase.

Orthologs
* 3,5,6-trichloropyridin-2-ol/2,4,6-trichlorophenol monooxygenase (tcpA, K24293)

History
* EC 1.14.14.172 created 2020

References
* Li J et al. Novel gene clusters and metabolic pathway involved in 3,5,6-trichloro-2-pyridinol degradation by Ralstonia sp. strain T6. Appl Environ Microbiol 79:7445-53 (2013) PMID:24056464
* Fang L et al. Kinetics and Catabolic Pathways of the Insecticide Chlorpyrifos, Annotation of the Degradation Genes, and Characterization of Enzymes TcpA and Fre in Cupriavidus nantongensis X1(T). J Agric Food Chem 67:2245-2254 (2019) PMID:30721044
